Synergy of nanodiamond–doxorubicin conjugates and PD-L1 blockade effectively turns tumor-associated macrophages against tumor cells
Synergy of nanodiamond–doxorubicin conjugates and PD-L1 blockade effectively turns tumor-associated macrophages against tumor cells. Hua-Zhen Xu, et al. J Nanobiotechnology. 2021;19:268. PMC8422639, F11

Main findings of this work. A Nano-DOX induce PD-L1 and PD-1 in the tumor cell-macrophage interaction through autocrine and paracrine activation of the HMGB1/RAGE/NF-κB pathway. ➀ & ➁ Nano-DOX stimulates HMGB1 release from the NSCLCC & TAM. ➂ & ➃ HMGB1 binds with RGAE to activate NF-κB in the NSCLCC & TAMs. NF-κB activation also upregulates RAGE in the NSCLCC. ➄ Activated NF-κB upregulates PD-L1 in the NSCLCC. Activated NF-κB upregulates PD-L1 & PD-1 in the TAMs. B PD-L1 blocker BMS-1 enhances Nano-DOX-stimulated M1-like activation (anti-tumor phenotype) of TAMs via blocking PD-L1 induced by Nano-DOX in the lung cancer cells (NSCLC) and TAMs. ➀ Nano-DOX stimulates HMGB1 release from the NSCLCC & TAMs. ➁ HMGB1 bind with RAGE in the NSCLCC and TAMs. TAMs are repolarized to M1-like phenotype. ➂ PD-L1 are upregulated in the NSCLCC. Both PD-L1 and PD-1 are upregulated in the TAMs. ➃ BMS-1 blocks PD-L1 in the NSCLCC leading to growth suppression. ➄ BMS-1 prevents NSCLCC PD-L1 from binding with TAM PD-1 and blocks PD-L1 in the TAMs, thus enhancing M1-like TAM activation. ➅ M1-like TAMs suppress NSCLCC growth and induce apoptosis

Automatic matches of the figure's words to Homo sapiens gene names (unchecked): HMGB1, BMS1, TAM
